iETEC_1333: Transport Inner Membrane
Organism: Escherichia coli ETEC H10407
6 reactions and 3 genes.

- L-tartrate [periplasm] <-> L-tartrate [cytosol]. Tartrate facilitated transport periplasm, no gene assigned. MetaNetX MNXR104724.
- Aminoimidazole-riboside [periplasm] <-> Aminoimidazole-riboside [cytosol]. Aminoimidazole riboside facilitated transport periplasm, no gene assigned. MetaNetX MNXR95648.
- ATP [cytosol] + L Cystine [periplasm] + H2O [cytosol] -> ADP [cytosol] + L Cystine [cytosol] + H+ [cytosol] + Phosphate [cytosol]. L cystine uptake via ABC system periplasm (EC 3.6.3.21), no gene assigned. MetaNetX MNXR97003.
- Deoxyribose [periplasm] + H+ [periplasm] <-> Deoxyribose [cytosol] + H+ [cytosol]. Deoxy D ribose transport via proton symport periplasm, encoded by ETEC_3196. MetaNetX MNXR97784.
- 2 H+ [periplasm] + Oxaloacetate [periplasm] -> 2 H+ [cytosol] + Oxaloacetate [cytosol]. Oxaloacetate transport via proton symport 2 H  periplasm, encoded by ETEC_3774. MetaNetX MNXR102101.
- 4-Hydroxyphenylacetate [periplasm] + H+ [periplasm] -> 4-Hydroxyphenylacetate [cytosol] + H+ [cytosol]. 4 hydroxyphenylacetate transport in via proton symport periplasm, encoded by ETEC_2380. MetaNetX MNXR95020.